Pathway figure: Interactive map (pathway) of 46 genes/proteins created in PathwayAssist® from the list of transcripts up-regulated in the testes of ABP-transgenic mice
Paper: Microarray analysis of androgen-regulated gene expression in testis: the use of the androgen-binding protein (ABP)-transgenic mouse as a model. Peter Petrusz, et al. Reprod Biol Endocrinol. 2005;3:70-70. PMC1327675, Figure 3
Automatic matches of the figure's words to Homo sapiens gene names (unchecked): MAP2, MME, CAT, ETS2, NFYC, BTK, CFTR, NTF3, MYC, EGR1, GDNF, PGR, CYBA, CAD, SHBG, ATF3, CD44, LYZ, TTR, SLPI, IL6, KLK6, MYH6, A2M, PEX1, CLN3, MYF5

Caption: Interactive map (pathway) of 46 genes/proteins created in PathwayAssist® from the list of transcripts up-regulated in the testes of ABP-transgenic mice. AGT, A2M, IL-6, and MYC are "nodes" with multiple connections whereas most other components have only one or two connections. The symbols along the connecting lines indicate the nature of the interaction (Expression: blue square; Regulation: gray square; Molecular transport: gray square with green outline; Protein modification: yellow hexagon; Binding: purple diamond; Promoter binding: green diamond; Molecular synthesis: light blue square with dark blue outline; and Chemical reaction: clear square; stimulation or inhibition is indicated by + or - signs within the symbols).
